Ligand: AT-076
Type: synthetic organic

Targets:
- δ receptor [OPRD1] (antagonist; pKi 7.7; human; PMID 9686407, 12801588)
- κ receptor [OPRK1] (antagonist; pKi 8.9; human; PMID 9686407, 25635572)
- μ receptor [OPRM1] (antagonist; pKi 8.8; human; PMID 9686407, 25635572)
- NOP receptor [OPRL1] (antagonist; pKi 8.8; human; PMID 25635572)